tRNA modification GTPase MnmE (gene MNME, UniProt Q6FYB8, HMDBP13554)

Organism: Bartonella quintana str. Toulouse
EC: 3.6.-.-
Specific function: Exhibits a very high intrinsic GTPase hydrolysis rate. Involved in the addition of a carboxymethylaminomethyl (cmnm) group at the wobble position (U34) of certain tRNAs, forming tRNA-cmnm(5)s(2)U34.
Domains: MMR_HSR1 (PF01926), TrmE_N (PF10396), MnmE_helical (PF12631)

Associated metabolites
Formyltetrahydrofolate

Gene Ontology
Biological process: tRNA modification
Cellular component: cytoplasm
Molecular function: metal ion binding; GTPase activity; GTP binding

References
PMID 15210978